MNXR167213: reaction in the MetaNetX namespace

Reaction: malonyl-CoA + (15Z,18Z,21Z,24Z,27Z)-triacontapentaenoyl-CoA + H(+) = CO2 + 3-oxo-(17Z,20Z,23Z,26Z,29Z)-dotriacontapentaenoyl-CoA + CoA
Mass and charge balanced.
Compounds:
- malonyl-CoA (MNXM1106093; chebi:57384), C24H33N7O19P3S, charge -5, SMILES CC(C)(COP(=O)([O-])OP(=O)([O-])OC[C@H]1O[C@@H](N2C=NC3=C2N=CN=C3N)[C@H](O)[C@@H]1OP(=O)([O-])[O-])[C@@H](O)C(=O)NCCC(=O)NCCSC(=O)CC(=O)[O-]
- (15Z,18Z,21Z,24Z,27Z)-triacontapentaenoyl-CoA (MNXM145945; chebi:74247), C51H80N7O17P3S, charge -4, SMILES CC/C=C\C/C=C\C/C=C\C/C=C\C/C=C\CCCCCCCCCCCCCC(=O)SCCNC(=O)CCNC(=O)[C@H](O)C(C)(C)COP(=O)([O-])OP(=O)([O-])OC[C@H]1O[C@@H](N2C=NC3=C2N=CN=C3N)[C@H](O)[C@@H]1OP(=O)([O-])[O-]
- H(+) (MNXM1; mnx:PROTON), H, charge 1, SMILES [H+]
- CO2 (MNXM13; chebi:16526), CO2, charge 0, SMILES O=C=O
- 3-oxo-(17Z,20Z,23Z,26Z,29Z)-dotriacontapentaenoyl-CoA (MNXM146095; chebi:74254), C53H82N7O18P3S, charge -4, SMILES CC/C=C\C/C=C\C/C=C\C/C=C\C/C=C\CCCCCCCCCCCCCC(=O)CC(=O)SCCNC(=O)CCNC(=O)[C@H](O)C(C)(C)COP(=O)([O-])OP(=O)([O-])OC[C@H]1O[C@@H](N2C=NC3=C2N=CN=C3N)[C@H](O)[C@@H]1OP(=O)([O-])[O-]
- CoA (MNXM727276; chebi:57287), C21H32N7O16P3S, charge -4, SMILES CC(C)(COP(=O)([O-])OP(=O)([O-])OC[C@H]1O[C@@H](N2C=NC3=C2N=CN=C3N)[C@H](O)[C@@H]1OP(=O)([O-])[O-])[C@@H](O)C(=O)NCCC(=O)NCCS

The same reaction in each source database:
- Rhea 36851: (15Z,18Z,21Z,24Z,27Z)-triacontapentaenoyl-CoA + malonyl-CoA + H(+) = 3-oxo-(17Z,20Z,23Z,26Z,29Z)-dotriacontapentaenoyl-CoA + CO2 + CoA
